a [Co(I) glycine betaine-specific corrinoid protein] (cpd48676) in ModelSEED biochemistry

formula C54H80CoN14O9R2, charge 1; SMILES *[NH2+][C@@H](Cc1c[nH]c[n+]1[Co-4]123[N]4C5=C(C)C6=[N+]1C(=CC1=[N+]2C(=C(C)C2=[N+]3[C@@](C)([C@H]4[C@H](CC(N)=O)[C@@]5(C)CCC(=O)NC[C@@H](C)O)[C@@](C)(CC(N)=O)[C@@H]2CCC(N)=O)[C@@](C)(CC(N)=O)[C@@H]1CCC(N)=O)C(C)(C)[C@@H]6CCC(N)=O)C(*)=O

MetaCyc CoI-MtgC-Proteins

Formed in:
- CoM + a [methyl-Co(III) glycine betaine-specific corrinoid protein] <=> H+ + a [Co(I) glycine betaine-specific corrinoid protein] (rxn57534)
- THF-GLU-N + a [methyl-Co(III) glycine betaine-specific corrinoid protein] <=> H+ + a [Co(I) glycine betaine-specific corrinoid protein] (rxn57813)
Consumed in:
- H+ + BET + a [Co(I) glycine betaine-specific corrinoid protein] <=> Dimethylglycine + a [methyl-Co(III) glycine betaine-specific corrinoid protein] (rxn58149)